EC 3.4.18.1: cathepsin X (BRENDA) (part 3 of 3)
Reaction: Release of C-terminal amino acid residues with broad specificity, but lacks action on C-terminal proline. Shows weak endopeptidase activity

Post-translational modification:
- glycoprotein; Homo sapiens [Nyfeler 2007, Nyfeler 2006]
- glycoprotein (mature cathepsin X has at least one of the two potential glycosylation sites glycosylated); Homo sapiens [Klemencic 2000]
- glycoprotein (the enzyme contains one potential N-glycosylation site); Cyprinus carpio [Kao 2008]
- proteolytic modification; Patiria pectinifera [Bak 2013]
- proteolytic modification (procathepsin X has to be activated); Homo sapiens [Obermajer 2009c]
- proteolytic modification (processing of the recombinant proenzyme by cathepsin L); Homo sapiens [Naegler 2010]

Variants:
- cathepsin X overexpression reduces LFA-1 clustering and induces an intermediate affinity LFA-1 conformation that is known to associate with alpha-actinin-1. Migration of primary T cell is reduced by cathepsin X-specific siRNA silencing; Homo sapiens [Jevnikar 2009]
- cell surface cathepsin X compensates for CTSB in PyMT,ctsb-/- tumor cells, overview; Mus musculus [Vasiljeva 2006]
- generation of Ctsz null mice and crossing with Ctsb-deficient mice harboring a transgene for the mammary duct-specific expression of polyoma middle T oncogene, PymT. The double mutant mice show significant and prominent delay of early and advanced tumor development, improved histopathologic tumor grading, as well as a 70% reduction in the number of lung metastases and an 80% reduction in the size of these metastases. The double deficiency of Ctsb and Ctsz exerts significant synergistic anticancer effects, whereas the single deficiencies demonstrate at least partial reciprocal compensation; Mus musculus [Sevenich 2010]
- the enzyme is upregulated in glia cells of degenerating brain regions in a transgenic mouse model of amyotrophic lateral sclerosis, SOD1-G93A, and associated with plaques in transgenic mice expressing the human amyloid precursor protein APP containing the mutation K670M/N671L, overview; Mus musculus [Wendt 2007]
- D253K (reversed polarity and improved activity); Homo sapiens [Edge 1998]
- D253R (reversed polarity and improved activity); Homo sapiens [Edge 1998]
- G251T/D253K (double mutant, improved activity); Homo sapiens [Edge 1998]

Subunits:
- x * 28000, recombinant enzyme, SDS-PAGE; Cyprinus carpio [Kao 2008]
- x * 32700, calculated; Patiria pectinifera [Bak 2013]

Molecular weight:
- 28000 Da (x * 28000, recombinant enzyme, SDS-PAGE); Cyprinus carpio [Kao 2008]
- 32700 Da (x * 32700, calculated); Patiria pectinifera [Bak 2013]
- 33200 Da (native PoCtX protein); Paralichthys olivaceus [Ahn 2008]
- 34000 Da (proform of CATX, confirmed by Western blot analysis); Rattus norvegicus [Leichsenring 2008]
- 52000 Da (gel filtration); Rattus norvegicus [De Lumen 1973]
- 52000 gel filtration; Rattus norvegicus [Distelmaier 1972]

pH optimum:
- 3.5 (assay at); Mus musculus, Homo sapiens [Wendt 2007]
- 4; Bos taurus [Otto 1975]
- 4-5.5; Bos taurus [Afroz 1976]
- 4.4; Bos taurus [Afroz 1976]
- 5 (reaction with 3-aminobenzoyl-FR-(2,3-diaminopropionyl)-(2,4-dinitrophenyl)-P); Homo sapiens [Klemencic 2000]
- 5 (recombinant proPoCtX); Paralichthys olivaceus [Ahn 2008]
- 5-5.5 (reaction with benzyloxycarbonyl-RR-4-methylcoumaryl-7-amide); Homo sapiens [Klemencic 2000]
- 5-6 (reaction with (2,4-dinitrophenyl)-GFFW); Homo sapiens [Klemencic 2000]
- 5.2-5.5; Rattus norvegicus [De Lumen 1973]
- 5.5 (assay at); Homo sapiens [Jevnikar 2009, Naegler 2010, Obermajer 2009c]
- 5.5-5.6; Rattus norvegicus [Ninjoor 1974]
- 6 (native PoCtX protein); Paralichthys olivaceus [Ahn 2008]
- 6.5; Patiria pectinifera [Bak 2013]

pH range:
- 3.5-5.5 (pH 3.5: about 50% of maximal activity, pH 5.5: about 50% of maximal activity, reaction with 3-aminobenzoyl-FR-(2,3-diaminopropionyl)-(2,4-dinitrophenyl)-P); Homo sapiens [Klemencic 2000]
- 4-6.5 (pH 4.0: about 45% of maximal activity, reaction with benzyloxycarbonyl-RR-methylcoumarinamide); Homo sapiens [Klemencic 2000]
- 4.5-6.5 (pH 4.5: about 45% of maximal activity, pH 6.5: about 10% of maximal activity, reaction with (2,4-dinitrophenyl)-GFFW); Homo sapiens [Klemencic 2000]
- 6-8; Patiria pectinifera [Bak 2013]

Temperature optimum:
- 37 °C (assay at); Paralichthys olivaceus, Homo sapiens [Ahn 2008, Jevnikar 2009]

pI:
- 5.1 (isoelectric focusing); Homo sapiens [Klemencic 2000]

pH stability:
- 4-6; Rattus norvegicus [Ninjoor 1974]

Thermal stability:
- 60 °C (below); Rattus norvegicus [Ninjoor 1974]

Storage:
- 0-4°C, dialysed, pH 5.3, 1 week; Rattus norvegicus [Ninjoor 1974]
- 3°C, 0.15 M NaCl, pH 6.8, 7 weeks; Rattus norvegicus [De Lumen 1973]

Crystal structure:
- sitting-drop vapour diffusion, structure determined at 2.67 A resolution; Homo sapiens [Guncar 2000]

Cloning:
- cathepsin X stable expression in Jurkat T cells; Homo sapiens [Jevnikar 2009]
- cDNA encoding for the proenzyme of PoCtX (proPoCtX) is expressed in Escherichia coli as a 57 kDa fusion protein with glutathione S-transferase; Paralichthys olivaceus [Ahn 2008]
- DNA and amino acid sequence determination and analysis, expression analysis, expression of GST-tagged enzyme in Escherichia coli strain BL21; Cyprinus carpio [Kao 2008]
- DNA and amino acid sequence determination and anaylsis, expression of wild-type and mutant procathepsin X; Homo sapiens [Lechner 2006]
- expression in Escherichia coli; Patiria pectinifera [Bak 2013]
- expression in Pichia pastoris; Fasciola gigantica [Chantree 2012]
- expression of procathepsin X in Pichia pastoris as an alpha-factor fusion; Homo sapiens [Obermajer 2009c]
- expression of recombinants in Escherichia coli; Homo sapiens [Edge 1998]
- expression of the proenzyme in Pichia pastoris; Homo sapiens [Naegler 2010]
- gene CTSZ, cloning from cumulus cells surrounding oocytes, DNA and amino acid sequence determination, and expression anaylsis; Bos taurus [Bettegowda 2008]
- genotype distributions of CTSZ and CTSZ3P in South African coloured population in metropolitan Cape Town, South Africa, genotyping, overview; Homo sapiens [Cooke 2008]

Purification:
- purified 9.48fold via a one-step purification process using a DEAE-Sephagel HPLC column; Paralichthys olivaceus [Ahn 2008]
- recombinant enzyme from Pichia pastoris by cation exchange chromatography; Homo sapiens [Naegler 2010]
- recombinant GST-tagged enzyme from Escherichia coli strain BL21 by glutathione affinity and anion exchange chromatography; Cyprinus carpio [Kao 2008]

Application:
- diagnostics (Cathepsin X is an inflammatory marker); Homo sapiens [Naegler 2010]
- diagnostics (development of a highly sensitive and specific sandwich-type immunoassay for cathepsin X permitting both intra- and extracellular detection and quantification. Plasma and/or serum levels of (pro)cathepsin X may be a valuable diagnostic measure of certain disease states such as acute inflammation); Homo sapiens [Nไgler 2006]
- diagnostics (the enzyme is a molecular marker in bovine cumulus cells predictive of oocyte competence, functional and diagnostic relationship, overview); Bos taurus [Bettegowda 2008]
- medicine (cathepsin X inhibitor causes neuroprotection via its inhibition of the activation of microglia. Cathepsin X can be a potential therapeutic target for neuroinflammatory disorders); Mus musculus [Pislar 2017]

Names used:
- cathepsin B2; Fasciola gigantica [Chantree 2012]
- cathepsin P; Mus musculus [Sevenich 2010]
- cathepsin X; Mus musculus, Homo sapiens, Paralichthys olivaceus, Rattus norvegicus [Vasiljeva 2006, Wendt 2007, Obermajer 2008, Lechner 2006, Ahn 2008, Krueger 2009, Leichsenring 2008, Sevenich 2010]
- cathepsin Z; Homo sapiens, Bos taurus, Cyprinus carpio, Mus musculus [Klemencic 2000, Nyfeler 2007, Bettegowda 2008, Kao 2008, Nyfeler 2006, Staudt 2010, Sevenich 2010, Bhutani 2012]
- CATX; Mus musculus, Homo sapiens, Rattus norvegicus [Wendt 2007, Leichsenring 2008]
- CTPZ; Cyprinus carpio [Kao 2008]
- CTSX; Homo sapiens [Krueger 2009]
- CTSZ; Homo sapiens, Mus musculus [Cooke 2008, Sevenich 2010]
- cysteine-type carboxypeptidase; Homo sapiens [Klemencic 2000]
- mopre (cathepsin X belongs to the CA clan of cysteine peptidases); Homo sapiens [Staudt 2010]
- PoCtX; Paralichthys olivaceus [Ahn 2008]

References:
[Edge 1998] Edge, M.; Forder, C.; Hennam, J.; Lee, I.; Tonge, D.; Hardern, I.; Fitton, J.; Eckersley, K.; East, S.; Shufflebotham, A.; Blakey, D.; Slater, A. Engineered human carboxypeptidase B enzymes that hydrolyse hippuryl-L-glutamic acid: reversed-polarity mutants (1998), Protein Eng., 11, 1229-1234.
[Afroz 1976] Afroz, H.; Otto, K.; Mueller, R.; Fuhge, P. On the specificity of bovine spleen cathepsin B2 (1976), Biochim. Biophys. Acta, 452, 503-509.
[Ninjoor 1974] Ninjoor, V.; Taylor, S.L.; Tappel, A.L. Purification and characterization of rat liver lysosomal cathepsin B2 (1974), Biochim. Biophys. Acta, 370, 308-321.
[De Lumen 1973] De Lumen, B.O.; Tappel, A.L. Histone hydrolase activity of rat liver lysosomal cathepsin B2 (1973), Biochim. Biophys. Acta, 293, 217-225.
[Distelmaier 1972] Distelmaier, P.; Huebner, H.; Otto, K. Cathepsins B1 and B2 in various organs of the rat (1972), Enzymologia, 42, 363-375.
[Otto 1975] Otto, K.; Riesenkönig, H. Improved purification of cathepsin B1 and cathepsin B2 (1975), Biochim. Biophys. Acta, 379, 462-475.
[Klemencic 2000] Klemencic, I.; Carmona, A.K.; Cezari, M.H.; Juliano, M.A.; Juliano, L.; Guncar, G.; Turk, D.; Krizaj, I.; Turk, V.; Turk, B. Biochemical characterization of human cathepsin X revealed that the enzyme is an exopeptidase, acting as carboxymonopeptidase or carboxydipeptidase (2000), Eur. J. Biochem., 267, 5404-5412.
[Guncar 2000] Guncar, G.; Klemencic, I.; Turk, B.; Turk, V.; Karaoglanovic-Carmona, A.; Juliano, L.; Turk, D. Crystal structure of cathepsin X: a flip-flop of the ring of His23 allows carboxy-monopeptidase and carboxy-dipeptidase activity of the protease (2000), Structure Fold. Des., 8, 305-313.
[Nไgler 2006] Nไgler, D.K.; Lechner, A.M.; Oettl, A.; Kozaczynska, K.; Scheuber, H.P.; Gippner-Steppert, C.; Bogner, V.; Biberthaler, P.; Jochum, M. An enzyme-linked immunosorbent assay for human cathepsin X, a potential new inflammatory marker (2006), J. Immunol. Methods, 308, 241-250.
[Vasiljeva 2006] Vasiljeva, O.; Papazoglou, A.; Krueger, A.; Brodoefel, H.; Korovin, M.; Deussing, J.; Augustin, N.; Nielsen, B.S.; Almholt, K.; Bogyo, M.; Peters, C.; Reinheckel, T. Tumor cell-derived and macrophage-derived cathepsin B promotes progression and lung metastasis of mammary cancer (2006), Cancer Res., 66, 5242-5250.
[Cooke 2008] Cooke, G.S.; Campbell, S.J.; Bennett, S.; Lienhardt, C.; McAdam, K.P.; Sow, O.; Gustafson, P.; Mwangulu, F.; van Helden, P.; Fine, P.; Hoal, E.G.; Hill, A.V. Mapping of a novel susceptibility locus suggests a role for MC3R and CTSZ in human tuberculosis (2008), Am. J. Respir. Crit. Care Med., 178, 203-207.
[Nyfeler 2007] Nyfeler, B.; Hauri, H.P. Visualization of protein interactions inside the secretory pathway (2007), Biochem. Soc. Trans., 35, 970-973.
[Bettegowda 2008] Bettegowda, A.; Patel, O.V.; Lee, K.B.; Park, K.E.; Salem, M.; Yao, J.; Ireland, J.J.; Smith, G.W. Identification of novel bovine cumulus cell molecular markers predictive of oocyte competence: functional and diagnostic implications (2008), Biol. Reprod., 79, 301-309.
[Kao 2008] Kao, C.M.; Huang, F.L. Cloning and expression of carp cathepsin Z: Possible involvement in yolk metabolism (2008), Comp. Biochem. Physiol. B, 149, 541-551.
[Wendt 2007] Wendt, W.; Zhu, X.R.; Luebbert, H.; Stichel, C.C. Differential expression of cathepsin X in aging and pathological central nervous system of mice (2007), Exp. Neurol., 204, 525-540.
[Obermajer 2008] Obermajer, N.; Repnik, U.; Jevnikar, Z.; Turk, B.; Kreft, M.; Kos, J. Cysteine protease cathepsin X modulates immune response via activation of beta2 integrins (2008), Immunology, 124, 76-88.
[Lechner 2006] Lechner, A.M.; Assfalg-Machleidt, I.; Zahler, S.; Stoeckelhuber, M.; Machleidt, W.; Jochum, M.; Naegler, D.K. RGD-dependent binding of procathepsin X to integrin alphavbeta3 mediates cell-adhesive properties (2006), J. Biol. Chem., 281, 39588-39597.
[Nyfeler 2006] Nyfeler, B.; Zhang, B.; Ginsburg, D.; Kaufman, R.J.; Hauri, H.P. Cargo selectivity of the ERGIC-53/MCFD2 transport receptor complex (2006), Traffic, 7, 1473-1481.
[Ahn 2008] Ahn, S.J.; Kim, N.Y.; Jeon, S.J.; Sung, J.H.; Je, J.E.; Seo, J.S.; Kim, M.S.; Kim, J.K.; Chung, J.K.; Lee, H.H. Molecular cloning, tissue distribution and enzymatic characterization of cathepsin X from olive flounder (Paralichthys olivaceus) (2008), Comp. Biochem. Physiol. B, 151, 203-212.
[Krueger 2009] Krueger, S.; Kuester, D.; Bernhardt, A.; Wex, T.; Roessner, A. Regulation of cathepsin X overexpression in H. pylori-infected gastric epithelial cells and macrophages (2009), J. Pathol., 217, 581-588.
[Leichsenring 2008] Leichsenring, A.; Baecker, I.; Wendt, W.; Andriske, M.; Schmitz, B.; Stichel, C.C.; Luebbert, H. Differential expression of cathepsin S and X in the spinal cord of a rat neuropathic pain model (2008), BMC Neurosci., 9, 80.
[Jevnikar 2009] Jevnikar, Z.; Obermajer, N.; Pecar-Fonovi?, U.; Karaoglanovic-Carmona, A.; Kos, J. Cathepsin X cleaves the beta2 cytoplasmic tail of LFA-1 inducing the intermediate affinity form of LFA-1 and alpha-actinin-1 binding (2009), Eur. J. Immunol., 39, 3217-3227.
[Staudt 2010] Staudt, N.D.; Aicher, W.K.; Kalbacher, H.; Stevanovic, S.; Carmona, A.K.; Bogyo, M.; Klein, G. Cathepsin X is secreted by human osteoblasts, digests CXCL-12 and impairs adhesion of hematopoietic stem and progenitor cells to osteoblasts (2010), Haematologica, 95, 1452-1460.
[Naegler 2010] Naegler, D.K.; Kraus, S.; Feierler, J.; Mentele, R.; Lottspeich, F.; Jochum, M.; Faussner, A. A cysteine-type carboxypeptidase, cathepsin X, generates peptide receptor agonists (2010), Int. Immunopharmacol., 10, 134-139.
[Obermajer 2009c] Obermajer, N.; Doljak, B.; Jamnik, P.; Fonovic, U.P.; Kos, J. Cathepsin X cleaves the C-terminal dipeptide of alpha- and gamma-enolase and impairs survival and neuritogenesis of neuronal cells (2009), Int. J. Biochem. Cell Biol., 41, 1685-1696.
[Sevenich 2010] Sevenich, L.; Schurigt, U.; Sachse, K.; Gajda, M.; Werner, F.; Mueller, S.; Vasiljeva, O.; Schwinde, A.; Klemm, N.; Deussing, J.; Peters, C.; Reinheckel, T. Synergistic antitumor effects of combined cathepsin B and cathepsin Z deficiencies on breast cancer progression and metastasis in mice (2010), Proc. Natl. Acad. Sci. USA, 107, 2497-2502.
[Bak 2013] Bak, H.J.; Kim, M.S.; Kim, N.Y.; Go, H.J.; Han, J.W.; In Jo, H.; Ahn, S.J.; Park, N.G.; Chung, J.K.; Lee, H.H. Molecular cloning, expression, and enzymatic analysis of cathepsin X from starfish (Asterina pectinifera) (2013), Appl. Biochem. Biotechnol., 169, 847-861.
[Chantree 2012] Chantree, P.; Wanichanon, C.; Phatsara, M.; Meemon, K.; Sobhon, P. Characterization and expression of cathepsin B2 in Fasciola gigantica (2012), Exp. Parasitol., 132, 249-256.
[Bhutani 2012] Bhutani, N.; Piccirillo, R.; Hourez, R.; Venkatraman, P.; Goldberg, A.L. Cathepsins L and Z are critical in degrading polyglutamine-containing proteins within lysosomes (2012), J. Biol. Chem., 287, 17471-17482.
[Pislar 2017] Pislar, A.; Bozic, B.; Zidar, N.; Kos, J. Inhibition of cathepsin X reduces the strength of microglial-mediated neuroinflammation (2017), Neuropharmacology, 114, 88-100 .